Pathway figure: General summary of the NBP-involved cellular signal pathway in (a) cancer cell proliferation, migration, and apoptosis and in (b) stem cell differentiation
Paper: Regulation of Redox Homeostasis by Nonthermal Biocompatible Plasma Discharge in Stem Cell Differentiation. Ying Li, et al. Oxid Med Cell Longev. 2019;2019:2318680. PMC6462321, F7
Candidate Homo sapiens genes, from OCR of the figure and alias matching: MMP9, BCL2, BAX

Caption: A general summary of the NBP-involved cellular signal pathway in (a) cancer cell proliferation, migration, and apoptosis and in (b) stem cell differentiation.
